Organism: Homo sapiens
Source: UniProt tissue, tissue

Members (12):
ADAR, ADARB2, EPHB6, MMP24, OLIG1, OLIG2, PHF3, SLITRK1, SLITRK2, SLITRK3, SLITRK4, TNN

Category: Astrocytomas